Equation: L-galactonate + NAD(+) = keto-D-tagaturonate + NADH + H(+)
Left side:
- L-galactonate: CHEBI:53071; formula C6H11O7, charge -1; SMILES O=C([O-])[C@@H](O)[C@H](O)[C@H](O)[C@@H](O)CO
- NAD(+) [NAD(1−)]: CHEBI:57540; formula C21H26N7O14P2, charge -1; SMILES NC(=O)c1ccc[n+]([C@@H]2O[C@H](COP(=O)([O-])OP(=O)([O-])OC[C@H]3O[C@@H](n4cnc5c(N)ncnc54)[C@H](O)[C@@H]3O)[C@@H](O)[C@H]2O)c1
Right side:
- keto-D-tagaturonate [D-tagaturonate]: CHEBI:17886; formula C6H9O7, charge -1; SMILES O=C([O-])[C@@H](O)[C@H](O)[C@H](O)C(=O)CO
- NADH [NADH(2−)]: CHEBI:57945; formula C21H27N7O14P2, charge -2; SMILES NC(=O)C1=CN([C@@H]2O[C@H](COP(=O)([O-])OP(=O)([O-])OC[C@H]3O[C@@H](n4cnc5c(N)ncnc54)[C@H](O)[C@@H]3O)[C@@H](O)[C@H]2O)C=CC1
- H(+) [hydron]: CHEBI:15378; formula H, charge 1; SMILES [H+]
Reaction SMILES (left to right): O=C([O-])[C@@H](O)[C@H](O)[C@H](O)[C@@H](O)CO.NC(=O)C1=CC=C[N+]([C@@H]2O[C@H](COP(=O)([O-])OP(=O)([O-])OC[C@H]3O[C@@H](N4C=NC5=C4N=CN=C5N)[C@H](O)[C@@H]3O)[C@@H](O)[C@H]2O)=C1>>O=C([O-])[C@@H](O)[C@H](O)[C@H](O)C(=O)CO.NC(=O)C1=CN([C@@H]2O[C@H](COP(=O)([O-])OP(=O)([O-])OC[C@H]3O[C@@H](N4C=NC5=C4N=CN=C5N)[C@H](O)[C@@H]3O)[C@@H](O)[C@H]2O)C=CC1.[H+]
Status: approved, chemically balanced.

Enzymes curated in Swiss-Prot (2 proteins, 2 organisms):
- Escherichia coli (strain K12): lgoD (P39400; experimental; PMID:24861318)
- Phocaeicola vulgatus (strain ATCC 8482 / DSM 1447 / JCM 5826 / CCUG 4940 / NBRC 14291 / NCTC 11154) (Bacteroides vulgatus): lgaC (A6KWY5; physiological direction left-to-right; experimental; PMID:24963813)

Literature: PMID:381020, PMID:24963813, PMID:24861318

Enzyme classification: EC 1.1.1.414, L-galactonate 5-dehydrogenase
Cross-references: EcoCyc RXN0-5229; MetaCyc RXN0-5229; KEGG R12146
Rhea entry RHEA:30183.
